Organism: Homo sapiens
Category: Metabolic

## Description
Metabolites of Nicorandil are predicted with biotransformer.

## Proteins
Cytochrome P450 3A4 (CYP3A4, P08684)

## Compounds and other labels in the diagram
Liver

## References
PMID 35536252

Pathway: Nicorandil Predicted Metabolism Pathway new (PW176103)